Curated chemical-gene interactions, Comparative Toxicogenomics Database
Organism: Homo sapiens

The compound results in increased expression of mRNA:
- ABCG2, PROM1 (PMID 31916386)

The compound results in decreased phosphorylation of protein:
- LATS1, YAP1 (PMID 35027733)

The compound results in decreased expression of mRNA:
- MST1, STK3 (PMID 32057900)

The compound results in decreased expression of protein:
- MST1, STK3 (PMID 32057900)

The compound results in increased activity of protein:
- ALDH1A1 (PMID 31916386)

Interactions in context:
- the compound inhibits the reaction [ginsenoside Rg3 results in decreased expression of ABCG2 mRNA] (PMID 31916386)
- [the compound co-treated with U 0126 co-treated with pyrazolanthrone] inhibits the reaction [fisetin results in increased expression of BAX protein] (PMID 31044527)
- the compound inhibits the reaction [evodiamine results in increased expression of BAX protein] (PMID 32057900)
- the compound inhibits the reaction [fisetin results in increased expression of BAX protein] (PMID 31044527)
- the compound inhibits the reaction [evodiamine results in decreased expression of BCL2 protein] (PMID 32057900)
- [the compound co-treated with pyrazolanthrone co-treated with U 0126] inhibits the reaction [fisetin results in decreased expression of BCL2L1 protein] (PMID 31044527)
- the compound inhibits the reaction [fisetin results in decreased expression of BCL2L1 protein] (PMID 31044527)
- the compound inhibits the reaction [evodiamine results in decreased expression of BIRC5 protein] (PMID 32057900)
- [the compound co-treated with U 0126 co-treated with pyrazolanthrone] inhibits the reaction [fisetin results in increased cleavage of CASP3 protein] (PMID 31044527)
- the compound inhibits the reaction [fisetin results in increased cleavage of CASP3 protein] (PMID 31044527)
- the compound inhibits the reaction [MAP3K20 protein results in increased cleavage of CASP3 protein] (PMID 31044527)
- [the compound co-treated with pyrazolanthrone co-treated with U 0126] inhibits the reaction [fisetin results in decreased expression of CCN2 protein] (PMID 31044527)
- the compound inhibits the reaction [evodiamine results in decreased expression of CCN2 protein] (PMID 32057900)
- the compound inhibits the reaction [fisetin results in decreased expression of CCN2 protein] (PMID 31044527)
- the compound inhibits the reaction [Dichloroacetic Acid results in decreased expression of EPCAM mRNA] (PMID 33405312)
- the compound inhibits the reaction [Dichloroacetic Acid results in decreased expression of EPCAM protein] (PMID 33405312)
- the compound inhibits the reaction [MAP3K20 protein results in increased phosphorylation of JUN protein] (PMID 31044527)
- the compound inhibits the reaction [Dichloroacetic Acid results in decreased expression of KLF4 mRNA] (PMID 33405312)
- the compound inhibits the reaction [Dichloroacetic Acid results in decreased expression of KLF4 protein] (PMID 33405312)
- the compound inhibits the reaction [evodiamine results in increased expression of and results in increased phosphorylation of LATS1 protein] (PMID 32057900)
- the compound inhibits the reaction [evodiamine results in increased expression of LATS1 mRNA] (PMID 32057900)
- the compound inhibits the reaction [MAP3K20 protein results in increased phosphorylation of MAPK1 protein] (PMID 31044527)
- the compound inhibits the reaction [MAP3K20 protein results in increased phosphorylation of MAPK3 protein] (PMID 31044527)
- the compound inhibits the reaction [MAP3K20 protein results in increased phosphorylation of YAP1 protein] (PMID 31044527)
- the compound inhibits the reaction [evodiamine results in increased expression of MST1 mRNA] (PMID 32057900)
- the compound inhibits the reaction [evodiamine results in increased expression of MST1 protein] (PMID 32057900)
- the compound promotes the reaction [Cadmium Chloride results in increased expression of MT1A mRNA] (PMID 35027733)
- the compound promotes the reaction [zinc chloride results in increased expression of MT1A mRNA] (PMID 35027733)
- the compound promotes the reaction [Cadmium Chloride results in increased expression of MT1F mRNA] (PMID 35027733)
- the compound promotes the reaction [zinc chloride results in increased expression of MT1F mRNA] (PMID 35027733)
- the compound inhibits the reaction [Dichloroacetic Acid results in decreased expression of PROM1 mRNA] (PMID 33405312)
- the compound inhibits the reaction [Dichloroacetic Acid results in decreased expression of PROM1 protein] (PMID 33405312)
- the compound inhibits the reaction [ginsenoside Rg3 results in decreased expression of PROM1 mRNA] (PMID 31916386)
- the compound inhibits the reaction [evodiamine results in increased expression of STK3 mRNA] (PMID 32057900)
- the compound inhibits the reaction [licochalcone A results in increased expression of STK4 protein modified form] (PMID 34845814)
- the compound inhibits the reaction [evodiamine results in increased expression of TP53 protein] (PMID 32057900)
- the compound inhibits the reaction [evodiamine results in decreased expression of YAP1 mRNA] (PMID 32057900)
- the compound inhibits the reaction [evodiamine results in decreased expression of YAP1 protein] (PMID 32057900)
- the compound inhibits the reaction [evodiamine results in increased phosphorylation of YAP1 protein] (PMID 32057900)
- the compound inhibits the reaction [licochalcone A results in increased expression of YAP1 protein modified form] (PMID 34845814)

Effects on cell and tissue processes:
- the compound inhibits the reaction [Dichloroacetic Acid results in decreased alcohol dehydrogenase (NAD+) activity], in Liver, Cell Line, Tumor (PMID 33405312)
- the compound inhibits the reaction [ginsenoside Rg3 results in decreased aldehyde dehydrogenase [NAD(P)+] activity], in Lung, Cell Line, Tumor, Spheroids, Cellular (PMID 31916386)
- the compound results in increased aldehyde dehydrogenase [NAD(P)+] activity, in Lung, Cell Line, Tumor, Spheroids, Cellular (PMID 31916386)
- the compound inhibits the reaction [evodiamine results in increased apoptotic process], in Hepatocytes, Cell Line, Tumor (PMID 32057900)
- the compound inhibits the reaction [evodiamine results in increased apoptotic process], in Hep G2 Cells (PMID 32057900)
- the compound inhibits the reaction [fisetin results in increased apoptotic process], in Bone and Bones, Cell Line, Tumor (PMID 31044527)
- the compound inhibits the reaction [evodiamine results in decreased cell population proliferation], in Hep G2 Cells (PMID 32057900)
- the compound inhibits the reaction [evodiamine results in decreased cell population proliferation], in Hepatocytes, Cell Line, Tumor (PMID 32057900)
- the compound inhibits the reaction [Cadmium Chloride results in decreased cellular metabolic process], in Liver, Cell Line, Transformed (PMID 35027733)
- the compound inhibits the reaction [ginsenoside Rg3 promotes the reaction [osimertinib results in decreased cellular metabolic process]], in Lung, Cell Line, Tumor (PMID 31916386)
- the compound inhibits the reaction [zinc chloride results in decreased cellular metabolic process], in Liver, Cell Line, Transformed (PMID 35027733)
- the compound inhibits the reaction [[evodiamine affects mitotic cell cycle process] which results in increased G2/M transition of mitotic cell cycle], in Hep G2 Cells (PMID 32057900)
- the compound inhibits the reaction [[evodiamine affects mitotic cell cycle process] which results in increased G2/M transition of mitotic cell cycle], in Hepatocytes, Cell Line, Tumor (PMID 32057900)
- the compound inhibits the reaction [[licochalcone A results in increased negative regulation of hippo signaling] which results in increased negative regulation of DNA-templated transcription], in Bile Ducts, Cell Line, Tumor (PMID 34845814)
- the compound inhibits the reaction [licochalcone A results in increased negative regulation of hippo signaling], in Bile Ducts, Cell Line, Tumor (PMID 34845814)
- the compound results in increased negative regulation of protein serine/threonine kinase activity, in Bile Ducts, Cell Line, Tumor (PMID 34845814)
- the compound inhibits the reaction [ginsenoside Rg3 results in decreased stem cell population maintenance], in Lung, Cell Line, Tumor, Spheroids, Cellular (PMID 31916386)

Compound: XMU-MP-1 (MeSH C000625617)
